Enzyme class EC 3.1.27.-: Hydrolases > Acting on ester bonds > Endoribonucleases producing other than 5'-phosphomonoesters

Members:

- EC 3.1.27.1: Transferred entry: 4.6.1.19 (ribonuclease T2)
- EC 3.1.27.2: Transferred entry: 4.6.1.22 (Bacillus subtilis ribonuclease)
- EC 3.1.27.3: Transferred entry: 4.6.1.24 (ribonuclease T1)
- EC 3.1.27.4: Transferred entry: 4.6.1.20 (ribonuclease U2)
- EC 3.1.27.5: Transferred entry: 4.6.1.18 (pancreatic ribonuclease)
- EC 3.1.27.6: Transferred entry: 4.6.1.21 (Enterobacter ribonuclease)
- EC 3.1.27.7: ribonuclease F. Endonucleolytic cleavage of RNA precursor into two, leaving 5'-hydroxy and 3'-phosphate groups
- EC 3.1.27.8: ribonuclease V. Hydrolysis of poly(A), forming oligoribonucleotides and ultimately 3'-AMP
- EC 3.1.27.9: Transferred entry: 4.6.1.16 (tRNA-intron lyase)
- EC 3.1.27.10: Transferred entry: 4.6.1.23 (ribotoxin)
